Trichlorfon
Pangasianodon hypophthalmus, Comparative Toxicogenomics Database, MeSH D014236

Trichlorfon results in decreased expression of mRNA:
- ACHE, GH1 (PMID 20570226)

Trichlorfon results in increased expression of mRNA:
- COX1, CYP1B1 (PMID 20570226)
